# AADAC, arylacetamide deacetylase (Homo sapiens)

Lipid-related gene in the LIPID MAPS Proteome Database (LMP004662). Gene ID 13. UniProt P22760.

Synonyms: CES5A1; DAC
Map Location: 3q25.1
EC Number: 3.1.1.3
Summary: Microsomal arylacetamide deacetylase competes against the activity of cytosolic arylamine N-acetyltransferase, which catalyzes one of the initial biotransformation pathways for arylamine and heterocyclic amine carcinogens [provided by RefSeq, Jul 2008]
Biophysicochemical Properties: Kinetic parameters: KM=0.8 mM for flutamide {ECO
Catalytic Activity: Triacylglycerol + H(2)O = diacylglycerol + a carboxylate.
Function: Displays cellular triglyceride lipase activity in liver, increases the levels of intracellular fatty acids derived from the hydrolysis of newly formed triglyceride stores and plays a role in very low-density lipoprotein assembly. Displays serine esterase activity in liver. Deacetylates a variety of arylacetamide substrates, including xenobiotic compounds and procarcinogens, converting them to the primary arylamide compounds and increasing their toxicity. {ECO
Induction: Down-regulated following infection with hepatis C virus which results in impaired triacylglycerol lipolysis and impaired assembly of very low density lipoproteins. This may represent a cellular adaptation to infection that is aimed at limiting viral production.
Ptm: Glycosylation is required for enzyme activity.
Similarity: Belongs to the 'GDXG' lipolytic enzyme family.
Subcellular Location: Endoplasmic reticulum membrane; Single-pass type II membrane protein. Microsome membrane; Single-pass type II membrane protein.
Tissue Specificity: Detected in liver (at protein level). Mainly expressed in liver, small intestine, colon, adrenal gland and bladder. {ECO
GO function: catalytic activity (TAS); deacetylase activity (IDA); lipase activity (TAS); serine hydrolase activity (IDA); triglyceride lipase activity (ISS)
GO process: positive regulation of triglyceride catabolic process (ISS)
GO component: endoplasmic reticulum membrane (IDA); integral component of membrane (IEA)
Domains: Alpha/Beta hydrolase fold; Alpha/beta hydrolase fold-3; Arylacetamide deacetylase; Lipase, GDXG, active site